MNXR112260: 3alpha,7alpha,12alpha-trihydroxycholestan-26-al 26-hydroxylase

Reaction: 2 an oxidized adrenodoxin (MNXM1195) + (25R)-3alpha,7alpha,12alpha-trihydroxy-5beta-cholestan-26-oate (MNXM730275) + H2O (WATER) = H(+) (MNXM1) + (25R)-3alpha,7alpha,12alpha-trihydroxy-5beta-cholestan-26-al (MNXM730282) + O2 (MNXM735438) + 2 a reduced  adrenodoxin (MNXM804)
Mass and charge balanced.
Compounds:
- an oxidized adrenodoxin (MNXM1195; metacycM:Oxidized-adrenal-ferredoxins), Fe2S2*8, charge 2, SMILES [*][*][Fe+3]1([*][*])[S-2][Fe+3]([*][*])([*][*])[S-2]1
- (25R)-3alpha,7alpha,12alpha-trihydroxy-5beta-cholestan-26-oate (MNXM730275; chebi:58734), C27H45O5, charge -1, SMILES C[C@H](CCC[C@@H](C)[C@H]1CC[C@H]2[C@@H]3[C@H](O)C[C@@H]4C[C@H](O)CC[C@]4(C)[C@H]3C[C@H](O)[C@]12C)C(=O)[O-]
- H2O (WATER; mnx:WATER), H2O, charge 0, SMILES [H]O[H]
- H(+) (MNXM1; mnx:PROTON), H, charge 1, SMILES [H+]
- (25R)-3alpha,7alpha,12alpha-trihydroxy-5beta-cholestan-26-al (MNXM730282; chebi:48940), C27H46O4, charge 0, SMILES C[C@H](CCC[C@@H](C)C=O)[C@H]1CC[C@H]2[C@@H]3[C@H](O)C[C@@H]4C[C@H](O)CC[C@]4(C)[C@H]3C[C@H](O)[C@]12C
- O2 (MNXM735438; chebi:15379), O2, charge 0, SMILES O=O
- a reduced  adrenodoxin (MNXM804; metacycM:Reduced-adrenal-ferredoxins), Fe2S2*8, charge 1, SMILES [*][*][Fe+2]1([*][*])[S-2][Fe+3]([*][*])([*][*])[S-2]1
EC numbers: 1.14.15.15 (cholestanetriol 26-monooxygenase)

The same reaction in each source database:
- KEGG R08761: 3alpha,7alpha,12alpha-Trihydroxy-5beta-cholestan-26-al + Oxygen + 2 H+ + 2 Reduced adrenal ferredoxin <=> 3alpha,7alpha,12alpha-Trihydroxy-5beta-cholestanoate + H2O + 2 Oxidized adrenal ferredoxin
- MetaCyc 1.2.1.40-RXN (3alpha,7alpha,12alpha-trihydroxycholestan-26-al 26-hydroxylase; (25R)-3alpha,7alpha,12alpha-trihydroxy-5beta-cholestan-26-al:NAD+ 26-oxidoreductase; cholestanetriol-26-al 26-dehydrogenase): (25R)-3alpha,7alpha,12alpha-trihydroxy-5beta-cholestan-26-al + 2 a reduced  adrenodoxin + dioxygen + H+ => (25R)-3alpha,7alpha,12alpha-trihydroxy-5beta-cholestan-26-oate + 2 an oxidized adrenodoxin + H2O
- ModelSEED rxn45168 ((25R)-3alpha,7alpha,12alpha-trihydroxy-5beta-cholestan-26-al:NAD+ 26-oxidoreductase; 3alpha,7alpha,12alpha-trihydroxycholestan-26-al 26-hydroxylase): O2 + H+ + 3alpha,7alpha,12alpha-Trihydroxy-5beta-cholestan-26-al + 2 Reduced-adrenal-ferredoxins = H2O + 3alpha,7alpha,12alpha-Trihydroxy-5beta-cholestanate + 2 Oxidized-adrenal-ferredoxins
